Sulfodihexosyl ceramide

SwissLipids class SLM:000399710.
Abbreviation: SulfoHex2Cer
Parent class: Ceramides and derivatives; Sulfoglycosphingolipid
ChEBI: CHEBI:84733
Lipid structures in the class: 130